A compound

Properties
- Formula: C15H13NO4
- Exact mass: 271.0845
- Mol weight: 271.268

Classification
- Lipids > PK  Polyketides > PK13 Aromatic polyketides > PK1309 Diphenyl ethers, biphenyls, dibenzyls and stilbenes

The compound described above: trans-2-(4-Methoxyphenyl)-3-(4-nitrophenyl)oxirane
KEGG compound C15457
Also called: trans-4-Methoxy-4'-nitrostilbene oxide

Cross-references
- PubChem: 17396454
- ChEBI: 79954
- LIPIDMAPS: LMPK13090029
- NIKKAJI: J2.794.490F
